A human signalling or metabolic network element (an asterisk marks a variant)

Definition
m7G-preU1snRNP -- TGS1 -> TmG-preU1snRNP -- SNUPN+KPNB1 -> TmG-preU1snRNP(nucleus) == (SNRPA+SNRPC)

Steps
Step 1: m7G-preU1snRNP (RNU1-1+SNRNP70+SNRPB+SNRPD3+SNRPD1+SNRPD2+SNRPE+SNRPF+SNRPG) is converted or moved to TmG-preU1snRNP (RNU1-1+SNRNP70+SNRPB+SNRPD3+SNRPD1+SNRPD2+SNRPE+SNRPF+SNRPG) by TGS1.
Step 2: TmG-preU1snRNP is converted or moved to TmG-preU1snRNP(nucleus) (RNU1-1+SNRNP70+SNRPB+SNRPD3+SNRPD1+SNRPD2+SNRPE+SNRPF+SNRPG) by SNUPN+KPNB1.
Step 3: TmG-preU1snRNP(nucleus) forms a complex with (SNRPA+SNRPC).

Genes
  RNU1-1; RNA, U1 small nuclear 1 (GeneID 26871)
  SNRNP70; small nuclear ribonucleoprotein U1 subunit 70 (GeneID 6625)
  SNRPB; small nuclear ribonucleoprotein polypeptides B and B1 (GeneID 6628)
  SNRPD3; small nuclear ribonucleoprotein D3 polypeptide (GeneID 6634)
  SNRPD1; small nuclear ribonucleoprotein D1 polypeptide (GeneID 6632)
  SNRPD2; small nuclear ribonucleoprotein D2 polypeptide (GeneID 6633)
  SNRPE; small nuclear ribonucleoprotein polypeptide E (GeneID 6635)
  SNRPF; small nuclear ribonucleoprotein polypeptide F (GeneID 6636)
  SNRPG; small nuclear ribonucleoprotein polypeptide G (GeneID 6637)
  TGS1; trimethylguanosine synthase 1 (GeneID 96764)
  SNUPN; snurportin 1 (GeneID 10073)
  KPNB1; karyopherin subunit beta 1 (GeneID 3837)
  SNRPA; small nuclear ribonucleoprotein polypeptide A (GeneID 6626)
  SNRPC; small nuclear ribonucleoprotein polypeptide C (GeneID 6631)

Name of this network: pre U1 snRNP import and U1 snRNP formation
KEGG network element N01964, Homo sapiens
Type: Reference

Network maps
  Spliceosome (nt06547)

Pathways
  Spliceosome (hsa03040)

References
  Campagne S. U1 snRNP Biogenesis Defects in Neurodegenerative Diseases. Chembiochem 25:e202300864 (2024) doi:10.1002/cbic.202300864
  Piecyk K et al. How to find the optimal partner--studies of snurportin 1 interactions with U snRNA 5' TMG-cap analogues containing modified 2-amino group of  7-methylguanosine. Bioorg Med Chem 23:4660-4668 (2015) doi:10.1016/j.bmc.2015.05.054
